RHEA:42080: retinal dehydrogenase

Enzyme classification: EC 1.2.1.36, retinal dehydrogenase
Equation: all-trans-retinal + NAD(+) + H2O = all-trans-retinoate + NADH + 2 H(+)
Left side:
- all-trans-retinal: CHEBI:17898; formula C20H28O, charge 0; SMILES CC1=C(/C=C/C(C)=C/C=C/C(C)=C/C=O)C(C)(C)CCC1
- NAD(+) [NAD(1−)]: CHEBI:57540; formula C21H26N7O14P2, charge -1; SMILES NC(=O)c1ccc[n+]([C@@H]2O[C@H](COP(=O)([O-])OP(=O)([O-])OC[C@H]3O[C@@H](n4cnc5c(N)ncnc54)[C@H](O)[C@@H]3O)[C@@H](O)[C@H]2O)c1
- H2O [water]: CHEBI:15377; formula H2O, charge 0; SMILES O
Right side:
- all-trans-retinoate: CHEBI:35291; formula C20H27O2, charge -1; SMILES CC1=C(/C=C/C(C)=C/C=C/C(C)=C/C(=O)[O-])C(C)(C)CCC1
- NADH [NADH(2−)]: CHEBI:57945; formula C21H27N7O14P2, charge -2; SMILES NC(=O)C1=CN([C@@H]2O[C@H](COP(=O)([O-])OP(=O)([O-])OC[C@H]3O[C@@H](n4cnc5c(N)ncnc54)[C@H](O)[C@@H]3O)[C@@H](O)[C@H]2O)C=CC1
- 2 x H(+) [hydron]: CHEBI:15378; formula H, charge 1; SMILES [H+]
Reaction SMILES (left to right): [H]C(=O)/C=C(C)/C=C/C=C(C)/C=C/C1=C(C)CCCC1(C)C.NC(=O)C1=CC=C[N+]([C@@H]2O[C@H](COP(=O)([O-])OP(=O)([O-])OC[C@H]3O[C@@H](N4C=NC5=C4N=CN=C5N)[C@H](O)[C@@H]3O)[C@@H](O)[C@H]2O)=C1.[H]O[H]>>CC1=C(/C=C/C(C)=C/C=C/C(C)=C/C(=O)[O-])C(C)(C)CCC1.NC(=O)C1=CN([C@@H]2O[C@H](COP(=O)([O-])OP(=O)([O-])OC[C@H]3O[C@@H](N4C=NC5=C4N=CN=C5N)[C@H](O)[C@@H]3O)[C@@H](O)[C@H]2O)C=CC1.[H+].[H+]
Status: approved, chemically balanced.
Gene Ontology function: GO:0001758 retinal dehydrogenase (NAD+) activity
Cross-references: Reactome R-HSA-5362522.2; MetaCyc RETINAL-DEHYDROGENASE-RXN; KEGG R02123
Specific form of: retinal + NAD(+) + H2O = retinoate + NADH + 2 H(+) (RHEA:16177)

Enzymes curated in Swiss-Prot (34 proteins, 13 organisms):
- Bos taurus (Bovine): ALDH2, Aldehyde dehydrogenase, mitochondrial (P20000; physiological direction left-to-right; by similarity); ALDH1A1, Aldehyde dehydrogenase 1A1 (P48644; physiological direction left-to-right; experimental; PMID:7786847); ALDH1B1, Aldehyde dehydrogenase family 1 member B1, mitochondrial (P52476; by similarity)
- Homo sapiens (Human): ALDH1A2, Retinal dehydrogenase 2 (O94788; physiological direction left-to-right; by similarity); ALDH1A1, Aldehyde dehydrogenase 1A1 (P00352; physiological direction left-to-right; experimental; PMID:25413692); ALDH2, Aldehyde dehydrogenase, mitochondrial (P05091; physiological direction left-to-right; by similarity); ALDH1B1, Aldehyde dehydrogenase family 1 member B1, mitochondrial (P30837; experimental; PMID:25413692); ALDH1A3, Retinaldehyde dehydrogenase 3 (P47895; physiological direction left-to-right; experimental; PMID:27759097); HSD17B13, 17-beta-hydroxysteroid dehydrogenase 13 (Q7Z5P4; experimental; PMID:30415504, PMID:32973038)
- Macaca fascicularis (Crab-eating macaque) (Cynomolgus monkey): ALDH1A1, Aldehyde dehydrogenase 1A1 (Q8HYE4; physiological direction left-to-right; experimental; PMID:12576512)
- Mus musculus (Mouse): Aldh1a1, Aldehyde dehydrogenase 1A1 (P24549; physiological direction left-to-right; experimental; PMID:12851412); Aldh2, Aldehyde dehydrogenase, mitochondrial (P47738; physiological direction left-to-right; experimental; PMID:8058062); Aldh1a2, Retinal dehydrogenase 2 (Q62148; physiological direction left-to-right; experimental; PMID:15911617); Hsd17b13, 17-beta-hydroxysteroid dehydrogenase 13 (Q8VCR2; by similarity); Aldh1b1, Aldehyde dehydrogenase family 1 member B1, mitochondrial (Q9CZS1; by similarity); Aldh1a3, Retinaldehyde dehydrogenase 3 (Q9JHW9; physiological direction left-to-right; experimental; PMID:11013254, PMID:11044606, PMID:15911617)
- Rattus norvegicus (Rat): Aldh2, Aldehyde dehydrogenase, mitochondrial (P11884; physiological direction left-to-right; by similarity); Aldh1a1, Aldehyde dehydrogenase 1A1 (P51647; physiological direction left-to-right; experimental; PMID:7832787); Hsd17b13, 17-beta-hydroxysteroid dehydrogenase 13 (Q5M875; by similarity); Aldh1a2, Retinal dehydrogenase 2 (Q63639; physiological direction left-to-right; experimental; PMID:8663198); Aldh1b1, Aldehyde dehydrogenase family 1 member B1, mitochondrial (Q66HF8; by similarity); Aldh1a3, Retinaldehyde dehydrogenase 3 (Q8K4D8; physiological direction left-to-right; by similarity)
- Taeniopygia guttata (Zebra finch) (Poephila guttata): ALDH1A2, Retinal dehydrogenase 2 (Q9I8W8; physiological direction left-to-right; experimental; PMID:10985355)
- Equus caballus (Horse): ALDH2, Aldehyde dehydrogenase, mitochondrial (P12762; physiological direction left-to-right; by similarity); ALDH1A1, Aldehyde dehydrogenase 1A1 (P15437; physiological direction left-to-right; by similarity)
- Gallus gallus (Chicken): ALDH1A2, Retinal dehydrogenase 2 (O93344; physiological direction left-to-right; by similarity); ALDH1A1, Aldehyde dehydrogenase 1A1 (P27463; physiological direction left-to-right; by similarity)
- Mesocricetus auratus (Golden hamster): ALDH2, Aldehyde dehydrogenase, mitochondrial (P81178; physiological direction left-to-right; by similarity); ALDH1A1, Aldehyde dehydrogenase 1A1 (P86886; physiological direction left-to-right; by similarity)
- Oryctolagus cuniculus (Rabbit): ALDH1A1, Aldehyde dehydrogenase 1A1 (Q8MI17; physiological direction left-to-right; by similarity)
- Ovis aries (Sheep): ALDH1A1, Aldehyde dehydrogenase 1A1 (P51977; physiological direction left-to-right; by similarity)
- Pongo abelii (Sumatran orangutan) (Pongo pygmaeus abelii): ALDH1B1, Aldehyde dehydrogenase family 1 member B1, mitochondrial (Q5R6B5; by similarity); ALDH2, Aldehyde dehydrogenase, mitochondrial (Q5RF00; physiological direction left-to-right; by similarity)
- Sus scrofa (Pig): ALDH2, Aldehyde dehydrogenase, mitochondrial (Q2XQV4; physiological direction left-to-right; by similarity)

Literature: PMID:4312676, PMID:12576512, PMID:27759097, PMID:7832787
